Kinetic measurements of one enzymatic reaction
Mycobacterium tuberculosis: Acyltransferases (EC 2.3.1), mbtK (P9WK15). Source: A genetic locus required for iron acquisition in Mycobacterium tuberculosis (PMID 16461464).
  forward direction; recombinant; pH 8, 30 °C; Km(Decanoyl-CoA) 8.612e-05 M, concentration(Z-Lys-OMe) 0.001 M, concentration(Decanoyl-CoA) 1.5e-05 to 0.0004 M, concentration(unknown compound) 2e-05 M

Reaction: Decanoyl-CoA + Z-Lys-OMe <-> Coenzyme A + N6-Decanoyl Z-Lys-OMe (SABIO-RK)